Effect of FATP1 on Adipocyte Differentiation in Qinchuan Beef Cattle
The Effect of FATP1 on Adipocyte Differentiation in Qinchuan Beef Cattle. Xuchun Liu, et al. Animals (Basel). 2021 Oct;11(10):2789. PMC8532991, F8

KEGG pathways enriched in DEGs following FATP1 overexpression, silencing with Ad-FATP1, Ad-NC or si-FATP1, si-NC, respectively. Red, up-regulation; Green, down-regulation. (A) PPAR signaling pathway DEGs in the FATP1 overexpression group. (B) AMPK signal pathway DEGs in the FATP1 interference group. (C) Insulin signaling pathway DEGs in the FATP1 interference group.
